oxadiazon
Danio rerio, Comparative Toxicogenomics Database, MeSH C012466

Interactions in context:
- oxadiazon inhibits the reaction [[6-fluorotestosterone co-treated with Norgestrel] binds to and results in increased activity of AR protein] (PMID 33049310)
- 2-amino-4-(3,4-(methylenedioxy)benzylamino)-6-(3-methoxyphenyl)pyrimidine inhibits the reaction [[oxadiazon co-treated with butachlor] results in decreased expression of AXIN2 mRNA] (PMID 32504889)
- [oxadiazon co-treated with butachlor] results in decreased expression of AXIN2 mRNA (PMID 32504889)
- 2-amino-4-(3,4-(methylenedioxy)benzylamino)-6-(3-methoxyphenyl)pyrimidine inhibits the reaction [[oxadiazon co-treated with butachlor] results in decreased expression of BCL2A mRNA] (PMID 32504889)
- astaxanthine inhibits the reaction [[oxadiazon co-treated with butachlor] results in decreased expression of BCL2A mRNA] (PMID 32504889)
- [oxadiazon co-treated with butachlor] results in decreased expression of BCL2A mRNA (PMID 32504889)
- [oxadiazon co-treated with butachlor co-treated with astaxanthine] results in increased expression of CASP3A mRNA (PMID 32504889)
- [oxadiazon co-treated with butachlor] results in increased expression of CASP3A mRNA (PMID 32504889)
- 2-amino-4-(3,4-(methylenedioxy)benzylamino)-6-(3-methoxyphenyl)pyrimidine inhibits the reaction [[oxadiazon co-treated with butachlor] results in increased activity of CAT protein] (PMID 32504889)
- astaxanthine inhibits the reaction [[oxadiazon co-treated with butachlor] results in increased activity of CAT protein] (PMID 32504889)
- [oxadiazon co-treated with butachlor] results in increased activity of CAT protein (PMID 32504889)
- 2-amino-4-(3,4-(methylenedioxy)benzylamino)-6-(3-methoxyphenyl)pyrimidine inhibits the reaction [[oxadiazon co-treated with butachlor] results in decreased expression of CTNNB1 mRNA] (PMID 32504889)
- [oxadiazon co-treated with butachlor] results in decreased expression of CTNNB1 mRNA (PMID 32504889)
- oxadiazon binds to and results in increased activity of ESR2A protein (PMID 33049310)
- oxadiazon binds to and results in increased activity of ESR2B protein (PMID 33049310)
- 2-amino-4-(3,4-(methylenedioxy)benzylamino)-6-(3-methoxyphenyl)pyrimidine inhibits the reaction [[oxadiazon co-treated with butachlor] results in increased expression of GATA4 mRNA] (PMID 32504889)
- astaxanthine inhibits the reaction [[oxadiazon co-treated with butachlor] results in increased expression of GATA4 mRNA] (PMID 32504889)
- [oxadiazon co-treated with butachlor] results in increased expression of GATA4 mRNA (PMID 32504889)
- [oxadiazon co-treated with butachlor] results in decreased expression of ID2A mRNA (PMID 32504889)
- 2-amino-4-(3,4-(methylenedioxy)benzylamino)-6-(3-methoxyphenyl)pyrimidine inhibits the reaction [[oxadiazon co-treated with butachlor] results in decreased expression of LEF1 mRNA] (PMID 32504889)
- [oxadiazon co-treated with butachlor] results in decreased expression of LEF1 mRNA (PMID 32504889)
- 2-amino-4-(3,4-(methylenedioxy)benzylamino)-6-(3-methoxyphenyl)pyrimidine inhibits the reaction [[oxadiazon co-treated with butachlor] results in increased expression of MYH6 mRNA] (PMID 32504889)
- [oxadiazon co-treated with butachlor] results in increased expression of MYH6 mRNA (PMID 32504889)
- 2-amino-4-(3,4-(methylenedioxy)benzylamino)-6-(3-methoxyphenyl)pyrimidine inhibits the reaction [[oxadiazon co-treated with butachlor] results in increased expression of MYH7 mRNA] (PMID 32504889)
- astaxanthine inhibits the reaction [[oxadiazon co-treated with butachlor] results in increased expression of MYH7 mRNA] (PMID 32504889)
- [oxadiazon co-treated with butachlor] results in increased expression of MYH7 mRNA (PMID 32504889)
- 2-amino-4-(3,4-(methylenedioxy)benzylamino)-6-(3-methoxyphenyl)pyrimidine inhibits the reaction [[oxadiazon co-treated with butachlor] results in increased expression of NPPA mRNA] (PMID 32504889)
- [oxadiazon co-treated with butachlor] results in increased expression of NPPA mRNA (PMID 32504889)
- oxadiazon binds to and results in increased activity of PPARG protein (PMID 33049310)
- 2-amino-4-(3,4-(methylenedioxy)benzylamino)-6-(3-methoxyphenyl)pyrimidine inhibits the reaction [[oxadiazon co-treated with butachlor] results in decreased expression of TBX2B mRNA] (PMID 32504889)
- astaxanthine inhibits the reaction [[oxadiazon co-treated with butachlor] results in decreased expression of TBX2B mRNA] (PMID 32504889)
- [oxadiazon co-treated with butachlor] results in decreased expression of TBX2B mRNA (PMID 32504889)
- 2-amino-4-(3,4-(methylenedioxy)benzylamino)-6-(3-methoxyphenyl)pyrimidine inhibits the reaction [[oxadiazon co-treated with butachlor] results in decreased expression of TBX5A mRNA] (PMID 32504889)
- astaxanthine inhibits the reaction [[oxadiazon co-treated with butachlor] results in decreased expression of TBX5A mRNA] (PMID 32504889)
- [oxadiazon co-treated with butachlor] results in decreased expression of TBX5A mRNA (PMID 32504889)
- oxadiazon binds to and results in decreased activity of THRAA protein (PMID 33049310)
- [oxadiazon co-treated with butachlor co-treated with astaxanthine] results in increased expression of TP53 mRNA (PMID 32504889)
- [oxadiazon co-treated with butachlor] results in increased expression of TP53 mRNA (PMID 32504889)

Effects on cell and tissue processes:
- [oxadiazon co-treated with butachlor] results in increased cardiac muscle cell apoptotic process, in Embryo, Nonmammalian, Heart (PMID 32504889)
- [oxadiazon co-treated with butachlor] affects embryo development, in Embryo, Nonmammalian, Tail (PMID 32504889)
- [oxadiazon co-treated with butachlor] affects embryo development, in Embryo, Nonmammalian, Yolk Sac (PMID 32504889)
- [oxadiazon co-treated with butachlor] results in decreased hatching, in Embryo, Nonmammalian, Heart (PMID 32504889)
- [oxadiazon co-treated with butachlor] results in decreased heart contraction, in Embryo, Nonmammalian, Heart (PMID 32504889)
- 2-amino-4-(3,4-(methylenedioxy)benzylamino)-6-(3-methoxyphenyl)pyrimidine inhibits the reaction [[[oxadiazon co-treated with butachlor] affects lipid catabolic process] which results in increased abundance of Malondialdehyde], in Embryo, Nonmammalian (PMID 32504889)
- astaxanthine inhibits the reaction [[[oxadiazon co-treated with butachlor] affects lipid catabolic process] which results in increased abundance of Malondialdehyde], in Embryo, Nonmammalian (PMID 32504889)
- [oxadiazon co-treated with butachlor] affects lipid catabolic process, in Embryo, Nonmammalian (PMID 32504889)
- [[oxadiazon co-treated with butachlor] affects lipid catabolic process] which results in increased abundance of Malondialdehyde, in Embryo, Nonmammalian (PMID 32504889)
- 2-amino-4-(3,4-(methylenedioxy)benzylamino)-6-(3-methoxyphenyl)pyrimidine inhibits the reaction [[[oxadiazon co-treated with butachlor] affects reactive oxygen species metabolic process] which results in increased abundance of Reactive Oxygen Species], in Embryo, Nonmammalian (PMID 32504889)
- [oxadiazon co-treated with butachlor] affects reactive oxygen species metabolic process, in Embryo, Nonmammalian (PMID 32504889)
- [[oxadiazon co-treated with butachlor] affects reactive oxygen species metabolic process] which results in increased abundance of Reactive Oxygen Species, in Embryo, Nonmammalian (PMID 32504889)
- 2-amino-4-(3,4-(methylenedioxy)benzylamino)-6-(3-methoxyphenyl)pyrimidine affects the reaction [[oxadiazon co-treated with butachlor] affects superoxide dismutase activity], in Embryo, Nonmammalian (PMID 32504889)
- [oxadiazon co-treated with butachlor] affects superoxide dismutase activity, in Embryo, Nonmammalian (PMID 32504889)
